Pathways of c-Met signaling
c-Met expression and activity in urogenital cancers – novel aspects of signal transduction and medical implications. Ralf Hass, et al. Cell Commun Signal. 2017;15:10. PMC5316205, F2

Pathways of c-Met signaling. a Overview of HGF/c-Met signaling via the canonical and non-canonical pathway. Canonical or “classical” HGF/Met signaling involves ligand-dependent and independent receptor activation which leads to the induction of downstream signaling cascades (left). Non-canonical HGF/c-Met signaling is independent of receptor activation. Generation of c-Met receptor fragments takes place under various cellular conditions such as apoptotic and necrotic stimuli as well as in the context of specific physiological circumstances. HGF is also able to exert signals independently of c-Met, e.g. upon interactions triggered by its heparin-binding domain. b Generation of c-Met fragments via shedding and cleavage by γ-secretase: Sheddases or metalloproteinases cleave full-length c-Met within its extracellular domain, resulting in different in a soluble extracellular N-terminal fragment (Met-NTF) and a membrane-associated C-terminal fragment (Met-CTF). Met-CTF can be further processed by the γ-secretase complex by presenilin-dependent intramembrane proteolysis (PS-RIP) into an intracellular domain (Met-ICD) which is routed to proteasomal degradation. Full-length membranous c-Met can also be internalized and cleaved by sheddases giving rise to Met-NTF and Met-CTF. These intracellularly generated c-Met fragments undergo lysosomal instead of proteasomal degradation. c Origin of c-Met fragments through intracellular cleavage by caspases and calpains: In response to apoptotic stimuli, c-Met is cleaved at two distinct sites in the intracellular domain by activated caspase-3, resulting in membrane-anchored p100 Met, a 40 kDa cytosolic p40 Met fragment and a small peptide (M10). Under necrotic conditions, c-Met is cleaved by metalloproteinases and further processed by calcium-independent proteases (calpains) instead of γ-secretase. The resulting product p40 Metcalpain differs from p40 Metcaspase by a few amino acid residues and is not able to promote apoptosis

Automatic matches of the figure's words to Homo sapiens gene names (unchecked): CASP4, CASP12, CASP10, CASP9, FURIN, CASP7, CASP8, HGF, MET, CASP14, FER, CASP5, CASP1, SLTM, CASP3, CASP6, CASP2
